Reaction: 3 malonyl-CoA + 3 H(+) + 3-phenylpropanoyl-CoA = 4 CO2 + dihydropinosylvin + 4 CoA
Mass and charge balanced.
Compounds:
- malonyl-CoA (MNXM1106093; chebi:57384), C24H33N7O19P3S, charge -5, SMILES CC(C)(COP(=O)([O-])OP(=O)([O-])OC[C@H]1O[C@@H](N2C=NC3=C2N=CN=C3N)[C@H](O)[C@@H]1OP(=O)([O-])[O-])[C@@H](O)C(=O)NCCC(=O)NCCSC(=O)CC(=O)[O-]
- H(+) (MNXM1; mnx:PROTON), H, charge 1, SMILES [H+]
- 3-phenylpropanoyl-CoA (MNXM8128; chebi:85676), C30H40N7O17P3S, charge -4, SMILES CC(C)(COP(=O)([O-])OP(=O)([O-])OC[C@H]1O[C@@H](N2C=NC3=C2N=CN=C3N)[C@H](O)[C@@H]1OP(=O)([O-])[O-])[C@@H](O)C(=O)NCCC(=O)NCCSC(=O)CCC1=CC=CC=C1
- CO2 (MNXM13; chebi:16526), CO2, charge 0, SMILES O=C=O
- dihydropinosylvin (MNXM17289; chebi:4579), C14H14O2, charge 0, SMILES OC1=CC(O)=CC(CCC2=CC=CC=C2)=C1
- CoA (MNXM727276; chebi:57287), C21H32N7O16P3S, charge -4, SMILES CC(C)(COP(=O)([O-])OP(=O)([O-])OC[C@H]1O[C@@H](N2C=NC3=C2N=CN=C3N)[C@H](O)[C@@H]1OP(=O)([O-])[O-])[C@@H](O)C(=O)NCCC(=O)NCCS

The same reaction in each source database:
- MetaCyc: 3 H+ + 3-phenylpropanoyl-CoA + 3 malonyl-CoA => 4 CO2 + dihydropinosylvin + 4 coenzyme A
- Rhea: 3-phenylpropanoyl-CoA + 3 malonyl-CoA + 3 H(+) = dihydropinosylvin + 4 CO2 + 4 CoA
- ModelSEED: 3 H+ + 3 Malonyl-CoA + 3-phenylpropionyl-CoA = 4 CoA + 4 CO2 + Dihydropinosylvin

Names: RXN-7611.c

Source identifiers: MetaCyc RXN-7611, Rhea 46096, ModelSEED rxn24328
MetaNetX MNXR121972
